Pathway: diglucosyl-diacylglycerol biosynthesis
Organism: Staphylococcus aureus (strain Mu50 / ATCC 700699)

Class: Glycolipid metabolism

Member: UTP--glucose-1-phosphate uridylyltransferase, gene gtaB (SAV2500), UniProt Q99RD4, EC 2.7.7.9
  alpha-D-glucose 1-phosphate + UTP + H(+) = UDP-alpha-D-glucose + diphosphate [RHEA:19889]
Member: Phosphoglucomutase, gene pgcA (SAV2491), UniProt Q99RE2, EC 5.4.2.2
  alpha-D-glucose 1-phosphate = alpha-D-glucose 6-phosphate [RHEA:23536]
  Cofactors: Mg(2+)
  Function: Catalyzes the interconversion between glucose-6-phosphate and alpha-glucose-1-phosphate. This is the first step in the biosynthesis of diglucosyl-diacylglycerol (Glc2-DAG), i.e. the predominant glycolipid found in the S.aureus membrane, which is also used as a membrane anchor for lipoteichoic acid (LTA) (By similarity).
Member: Processive diacylglycerol beta-glucosyltransferase, gene ugtP (SAV1017), UniProt Q99V75, EC 2.4.1.315
  a 1,2-diacyl-3-O-(beta-D-glucopyranosyl)-sn-glycerol + UDP-alpha-D-glucose = a 1,2-diacyl-3-O-(beta-D-Glc-(1->6)-beta-D-Glc)-sn-glycerol + UDP + H(+) [RHEA:39031]
  a 1,2-diacyl-sn-glycerol + UDP-alpha-D-glucose = a 1,2-diacyl-3-O-(beta-D-glucopyranosyl)-sn-glycerol + UDP + H(+) [RHEA:17285]
  Location: Cell membrane
  Evidence for the pathway: by sequence model
